EVA1B
Organism: Homo sapiens
Identifier: Q9NVM1
Protein name: Protein eva-1 homolog B

Regulation collected from pathway and interaction resources:
Binding partners, no direction known: SGTA [HuRI, IntAct; PMID 25416956, 32296183]

Intercellular roles and location: intracellular, transmembrane, transmembrane predicted